Organism: Homo sapiens
Source: GPCRdb, functional category of intercellular communication
Parent category: receptor

Members (8):
GRM1, GRM2, GRM3, GRM4, GRM5, GRM6, GRM7, GRM8

Category: class c glutamate amino acid metabotropic glutamate